rbfox3b (ZFIN:ZDB-GENE-091204-46)
GO-CAM causal activity model. Organism: Danio rerio.

Other statements:
- rbfox3b (located in nucleus) [PMID 26952657]